Pathway figure: PTEN Increases Autophagy and Inhibits the Ubiquitin-Proteasome Pathway in Glioma Cells Independently of its Lipid Phosphatase Activity
Paper: PTEN Increases Autophagy and Inhibits the Ubiquitin-Proteasome Pathway in Glioma Cells Independently of its Lipid Phosphatase Activity. Rajaa Errafiy, et al. PLoS One. 2013;8(12):e83318. PMC3862694, F10
Possible Homo sapiens genes, matched automatically to the figure's text: PTEN, PDK1, IRS1, IRS2, TSC1, TSC2, RHEB

Caption: In a simplified scheme, insulin signalling to mTOR complex 1 (mTORC1) is mediated through phosphorylation of the insulin receptor 1 or 2 (IRS 1/2), subsequent activation of PI3K class I and protein kinase B/AKT, which either directly, or indirectly via inhibition of the tuberous sclerosis complex 1 and 2 (TSC1/TSC2) and activation of the small GTPase RHEB, activates mTORC1 (an inhibitor of autophagy). Adenosine 5-monophosphate-activated protein kinase (AMPK) can inhibit mTOR indirectly after activation of TSC1/TSC2 by phosphorylating residues different from those phosphorylated by AKT. PTEN, through its lipid phosphatase activity inhibits the generation of phosphatydilinositol (3,4,5)-trisphosphate (PIP3) from phosphatydilinositol (3,4)-bisphosphate (PIP2) caused by the above mentioned activation of class I PI3K. This leads to the inhibition of AKT/PKB signalling, which activates the TSC1/2 complex, restrains mTORC1 and consequently induces autophagy. By contrast, in U87MG cells, expression of PTEN under the control of a tetracycline-inducible system activates autophagy and inhibits the ubiquitin-proteasome system (UPS) through a lipid phosphatase-independent activity and in an mTOR-independent way. ERK1/2 and PKA may be involved in this signaling pathway. In contrast to autophagy, much less is known on the regulation of the ubiquitin-proteasome system. Both catabolic pathways are closely interrelated (indicated by the double headed arrow interconnecting them) and, therefore, it could be also possible that PTEN directly affects only one of them.
